# (GlcNAc)5 (Man)3 (Asn)1
KEGG glycan G00019

## Properties
* Mass: 1502.4 (Asn)
* Composition: (GlcNAc)5 (Man)3 (Asn)1

## Pathways
* N-Glycan biosynthesis (map00510)
* Metabolic pathways (map01100)

## Modules
* N-glycan biosynthesis, complex type (M00075)

## Classification
* Cancer-associated carbohydrates [br08441.html] > N-glycan
